Pldi (MGI:MGI:1920866)
GO-CAM causal activity model. Organism: Mus musculus.

Annotated activities:
- Pldi acts causally upstream of or within flagellated sperm motility [PMID 19733073]
- Pldi has no recorded molecular function [GO_REF:0000015]
Other statements:
- Pldi has no recorded location [GO_REF:0000015]